# Gamma-aminobutyric acid receptor subunit alpha-1 (gene GABRA1, UniProt P08219, BMDBP01871)

Organism: Bos taurus
Type: enzyme
General function: Involved in chloride channel activity
Specific function: Component of the heteropentameric receptor for GABA, the major inhibitory neurotransmitter in the vertebrate brain. Functions also as histamine receptor and mediates cellular responses to histamine. Functions as receptor for diazepines and various anesthetics, such as pentobarbital; these are bound at a separate allosteric effector binding site. Functions as ligand-gated chloride channel.

## Associated metabolites
Gamma-Aminobutyric acid; Chlorine